Reaction: (gibberellin-19),2-oxoglutarate:oxygen oxidoreductase
KEGG reaction R03807

[Equation]
Gibberellin A19 + 2 2-Oxoglutarate + 2 Oxygen <=> Gibberellin A20 + 3 CO2 + 2 Succinate + H2O

[Compounds]
  H2O (C00001, H2O)
  Oxygen (C00007, O2)
  CO2 (C00011, CO2)
  2-Oxoglutarate (C00026, C5H6O5)
  Succinate (C00042, C4H6O4)
  Gibberellin A19 (C02034, C20H26O6)
  Gibberellin A20 (C02035, C19H24O5)

[Substrate-product pairs]
  Gibberellin A19 / Gibberellin A20 (RC01596)

[Pathways]
  Diterpenoid biosynthesis (map00904)
  Metabolic pathways (map01100)
  Biosynthesis of secondary metabolites (map01110)

[Modules]
  Gibberellin A4/A1 biosynthesis, plants, GA12/GA53 => GA4/GA1 (M00928)

[Enzymes]
  gibberellin-44 dioxygenase (EC 1.14.11.12)

[Orthologs]
  gibberellin-44 dioxygenase (GA20ox, K05282): Arabidopsis GA20OX5, GA20OX4, GA20OX1, GA20OX3, GA20OX2
